Organism: Pelotomaculum thermopropionicum (strain DSM 13744 / JCM 10971 / SI)

Member: Elongation factor P, gene efp (PTH_1162), UniProt A5D339
  Location: Cytoplasm
  Function: Involved in peptide bond synthesis. Stimulates efficient translation and peptide-bond synthesis on native or reconstituted 70S ribosomes in vitro. Probably functions indirectly by altering the affinity of the ribosome for aminoacyl-tRNA, thus increasing their reactivity as acceptors for peptidyl transferase.
  Evidence for the pathway: by sequence model

Pathway: polypeptide chain elongation (protein biosynthesis) in Pelotomaculum thermopropionicum (strain DSM 13744 / JCM 10971 / SI).
